RHEA:73803: neoechinulin B + dimethylallyl diphosphate = isoechinulin B + diphosphate

Left side:
- neoechinulin B [neoechinulin B (anion)]: CHEBI:193005; formula C19H18N3O2, charge -1; SMILES C=CC(C)(C)c1[nH]c2ccccc2c1/C=c1/[n-]c(=O)c(=C)[nH]c1=O
- dimethylallyl diphosphate [prenyl diphosphate(3−)]: CHEBI:57623; formula C5H9O7P2, charge -3; SMILES CC(C)=CCOP(=O)([O-])OP(=O)([O-])[O-]
Right side:
- isoechinulin B [isoechinulin B anion]: CHEBI:193026; formula C24H26N3O2, charge -1; SMILES C=CC(C)(C)c1[nH]c2ccc(CC=C(C)C)cc2c1/C=c1/[n-]c(=O)c(=C)[nH]c1=O
- diphosphate [diphosphate(3−)]: CHEBI:33019; formula HO7P2, charge -3; SMILES O=P([O-])([O-])OP(=O)([O-])O
Reaction SMILES (left to right): C=CC(C)(C)C1=C(/C=C2/[N-]C(=O)C(=C)NC2=O)C2=CC=CC=C2N1.CC(C)=CCOP(=O)([O-])OP(=O)([O-])[O-]>>C=CC(C)(C)C1=C(/C=C2/[N-]C(=O)C(=C)NC2=O)C2=CC(CC=C(C)C)=CC=C2N1.O=P([O-])([O-])OP(=O)([O-])O
Status: approved, chemically balanced.

Enzymes curated in Swiss-Prot (3 proteins, 3 organisms):
- Aspergillus ruber (Eurotium rubrum): echPT2, Echinulin prenyltransferase 2 (A0A2D1VNM2; physiological direction left-to-right; experimental; PMID:29072465, PMID:33381959)
- Aspergillus ruber (strain CBS 135680): echPT2, Echinulin prenyltransferase 2 (A0A017SPL2; physiological direction left-to-right; experimental; PMID:29072465, PMID:33381959)
- Aspergillus cristatus (Chinese Fuzhuan brick tea-fermentation fungus) (Eurotium cristatum): criF, Prenyltransferase criF (A0A1E3B0S1; physiological direction left-to-right; by similarity)

Literature: PMID:33381959
